L-Alanine + 2-Oxo-glutaric acid = Pyruvic acid + L-Glutamic acid ( Glycolysis and Gluconeogenesis )

Organism: Homo sapiens
Source: INOH (Pathway Commons 12) MI0020233

Steps:

Step 1: Transference
Equation: Pyruvic acid + L-Glutamic acid <=> L-Alanine + 2-Oxo-glutaric acid
Location: cell
Catalyst: GPT2 | GPT

Genes (2): GPT, GPT2